SynGO synapse annotation of Rpl8
GO-CAM causal activity model. Organism: Mus musculus.
Rationale: Table S1 row 1494. Experimental description: Human and mouse cortical tissue
Gene products: Rpl8

Annotated activities:
1. activity of Rpl8 [cell fractionation, mass spectrometry: PMID 23071613]
   occurs in: synapse (part of cerebral cortex) [PMID 23071613]